Regulon: Rv1359 regulon
Species: Mycobacterium tuberculosis H37Rv
Database: Abasy Atlas
Regulator gene: transcriptional regulator

Activated targets (1):
- Rv1359, transcriptional regulator: weak evidence

Targets with no stated sign (2):
- Rv1636, iron-regulated universal stress protein: weak evidence
- Rv1635c, mannosyltransferase: weak evidence
